RHEA:45628: L-allo-isoleucyltransferase

Enzyme classification: EC 2.3.2.28, L-allo-isoleucyltransferase
Equation: holo-[CmaD peptidyl-carrier protein] + L-alloisoleucyl-[CmaA peptidyl-carrier protein] = L-alloisoleucyl-[CmaD peptidyl-carrier protein] + holo-[CmaA peptidyl-carrier protein]
Participants:
- holo-[CmaD peptidyl-carrier protein]: GENERIC:11299; reactive part O-(pantetheine-4'-phosphoryl)-L-serine residue (CHEBI:64479)
- L-alloisoleucyl-[CmaA peptidyl-carrier protein]: GENERIC:11295; reactive part O-(S-L-alloisoleucylpantetheine-4'-phosphoryl)serine residue (CHEBI:85339)
- L-alloisoleucyl-[CmaD peptidyl-carrier protein]: GENERIC:11300; reactive part O-(S-L-alloisoleucylpantetheine-4'-phosphoryl)serine residue (CHEBI:85339)
- holo-[CmaA peptidyl-carrier protein]: GENERIC:11297; reactive part O-(pantetheine-4'-phosphoryl)-L-serine residue (CHEBI:64479)
Reaction SMILES (left to right): *N[C@@H](COP(=O)([O-])OCC(C)(C)[C@@H](O)C(=O)NCCC(=O)NCCS)C(*)=O.*N[C@@H](COP(=O)([O-])OCC(C)(C)[C@@H](O)C(=O)NCCC(=O)NCCSC(=O)[C@@H]([NH3+])[C@H](C)CC)C(*)=O>>*N[C@@H](COP(=O)([O-])OCC(C)(C)[C@@H](O)C(=O)NCCC(=O)NCCSC(=O)[C@@H]([NH3+])[C@H](C)CC)C(*)=O.*N[C@@H](COP(=O)([O-])OCC(C)(C)[C@@H](O)C(=O)NCCC(=O)NCCS)C(*)=O
Status: approved, chemically balanced.
Cross-references: MetaCyc RXN-16277

Enzymes curated in Swiss-Prot (1 proteins, 1 organisms):
- Pseudomonas savastanoi pv. glycinea (Pseudomonas syringae pv. glycinea): cmaE, L-allo-isoleucyltransferase (Q6TNA6; physiological direction left-to-right; experimental; PMID:16121186, PMID:17530782)

Literature: PMID:17530782, PMID:16121186
